One subsystem of iSSON_1240, a genome-scale metabolic model of Shigella sonnei Ss046: 14 reactions and 13 genes.

1. S-adenosylhomocysteine nucleosidase, EC 3.2.2.9
   S-Adenosyl-L-homocysteine + H2O => Adenine + S-Ribosyl-L-homocysteine  (cytosol)
   Genes: pfs

2. S-ribosylhomocysteine cleavage enzyme, EC 4.4.1.21
   S-Ribosyl-L-homocysteine => 4,5-dihydroxy-2,3-pentanedione + L-Homocysteine  (cytosol)
   Genes: ygaG

3. 4,5-dihydroxy-2,3-pentanedione cyclization (spontaneous)
   4,5-dihydroxy-2,3-pentanedione => (2R,4S)-2-methyl-2,4-dihydroxydihydrofuran-3-one  (cytosol)
   Genes: none (spontaneous)

4. (2R,4S)-2-methyl-2,3,3,4-tetrahydroxytetrahydrofuran synthesis (spontaneous)
   H2O + (2R,4S)-2-methyl-2,4-dihydroxydihydrofuran-3-one => (2R,4S)-2-methyl-2,3,3,4-tetrahydroxytetrahydrofuran  (cytosol)
   Genes: none (spontaneous)

5. 4,5-dihydroxy-2,3-pentanedione cyclization (spontaneous)
   4,5-dihydroxy-2,3-pentanedione => H2O + 4-hydroxy-5-methyl-3(2H)-furanone  (cytosol)
   Genes: none (spontaneous)

6. Methionine synthase, EC 2.1.1.13
   5-Methyltetrahydrofolate + L-Homocysteine => H+ + L-Methionine + 5,6,7,8-Tetrahydrofolate  (cytosol)
   Genes: metH or metE

7. Methionine adenosyltransferase, EC 2.5.1.6
   ATP + H2O + L-Methionine => S-Adenosyl-L-methionine + Phosphate + Diphosphate  (cytosol)
   Genes: metK

8. Methionine oxidation (spontaneous)
   Hydrogen peroxide + L-Methionine => H2O + L-Methionine Sulfoxide  (cytosol)
   Genes: none (spontaneous)

9. L-methionine-S-oxide reductase, EC 1.8.4.14, 1.8.4.13
   L-Methionine Sulfoxide + Reduced thioredoxin => H2O + L-Methionine + Oxidized thioredoxin  (cytosol)
   Genes: (msrA and trxC) or (msrA and trxA)

10. Methionine oxidation 2 (spontaneous)
   Hydrogen peroxide + L-Methionine => H2O + L-methionine-R-sulfoxide  (cytosol)
   Genes: none (spontaneous)

11. L-methionine-R-sulfoxide reductase, EC 1.8.4.14
   L-methionine-R-sulfoxide + Reduced thioredoxin => H2O + L-Methionine + Oxidized thioredoxin  (cytosol)
   Genes: (yeaA and trxC) or (yeaA and trxA)

12. Homoserine O-succinyltransferase, EC 2.3.1.46
   L-Homoserine + Succinyl-CoA => CoA + O-Succinyl-L-homoserine  (cytosol)
   Genes: metA

13. O-succinylhomoserine lyase (L-cysteine), EC 2.5.1.48
   L-Cysteine + O-Succinyl-L-homoserine => L-Cystathionine + H+ + Succinate  (cytosol)
   Genes: metB

14. Cystathionine b-lyase, EC 4.4.1.8
   L-Cystathionine + H2O => L-Homocysteine + Ammonium + Pyruvate  (cytosol)
   Genes: malY or metC

Subsystem: Methionine Metabolism